Organism: Homo sapiens
EC: 2.7.7.7, 4.2.99.-
Location: Nucleus
General function: Involved in DNA binding
Specific function: Repair polymerase. Involved in base excision repair (BER) responsible for repair of lesions that give rise to abasic (AP) sites in DNA. Has both DNA polymerase and terminal transferase activities. Has a 5'-deoxyribose-5-phosphate lyase (dRP lyase) activity.
Domains: DNA_pol_lambd_f (PF10391)

Reactions
Deoxynucleoside triphosphate + DNA(n) = Pyrophosphate + DNA(n + 1) (experimental data)

Pathways
Base excision repair (map03410); Non-homologous end-joining (map03450)

Associated metabolites
Manganese; Pyrophosphate; dCTP; Thymidine 5'-triphosphate; dGTP; Deoxyadenosine triphosphate; Phosphate

Gene Ontology
Biological process: nucleotide-excision repair; DNA replication; somatic hypermutation of immunoglobulin genes
Cellular component: nucleus
Component: intracellular; cell part
Function: binding; catalytic activity; transferase activity; transferase activity, transferring phosphorus-containing groups; nucleic acid binding; dna-directed dna polymerase activity; dna polymerase activity; dna binding; nucleotidyltransferase activity
Molecular function: metal ion binding; lyase activity; DNA binding; DNA-directed DNA polymerase activity
Process: dna repair; macromolecule metabolic process; cellular macromolecule metabolic process; dna metabolic process; metabolic process; dna replication

References
PMID 14702039, PMID 15489334, PMID 17525332, PMID 15164054, PMID 10982892, PMID 10887191, PMID 11457865, PMID 12809503, PMID 14627824, PMID 15358682, PMID 15537631, PMID 12911298, PMID 14992725

Protein: DNA polymerase lambda (gene POLL, UniProt Q9UGP5, HMDBP00955, locus 10q23); also called DNA polymerase beta-2, DNA polymerase kappa, Pol Lambda, Pol beta2